Curated chemical-gene interactions, Comparative Toxicogenomics Database
Organism: Oryctolagus cuniculus

Effects on cell and tissue processes:
- the compound results in decreased respiratory electron transport chain, in Kidney Tubules, Proximal, Cells, Cultured, Mitochondria (PMID 25926417)

Compound: Phenylmercuric Acetate (MeSH D010662)
